Constitutive Association of Tie1 and Tie2 with Endothelial Integrins is Functionally Modulated by Angiopoietin-1 and Fibronectin
Constitutive Association of Tie1 and Tie2 with Endothelial Integrins is Functionally Modulated by Angiopoietin-1 and Fibronectin. Annamarie C. Dalton, et al. PLoS One. 2016;11(10):e0163732. PMC5047623, Fig 6

(A) Based on previous studies, it is known that Ang-1 clusters Tie2 at cell-cell junctions in endothelial cells while providing pro-survival signals through the AKT and Survivin signal transduction pathway [,,]. Alternatively, Tie1 may associate with integrins, including either αVß3 or α5ß1, which are preferentially localized at the cell interface with the basement membrane containing extracellular matrix components. A link between Tie1 and the extracellular matrix could explain a role for Tie1 in vessel integrity and sheer stress that has previously been described [–]. (B) When Tie2 is not at junctions, it is likely capable of associating with integrins. Activation of integrin-associated Tie2 via Ang-1 and fibronectin may enrich signaling through MAPK to further facilitate endothelial cell migration and proliferation.
